Caption: Time-course changes in 13C fractions of metabolites in S. cerevisiae and K. marxianus. [U-13C] Glucose was added to each S. cerevisiae (a) or K. marxianus (b) growth medium after 4 h cultivation under aerobic (blue) or anaerobic (orange) conditions. Values represent the mean (±SD) of three biological replicates. y-axis, 13C fraction (%) calculated by equations described in “13C-labeling metabolomics” in Methods.
Paper: Increased flux in acetyl-CoA synthetic pathway and TCA cycle of Kluyveromyces marxianus under respiratory conditions. Yuri Sakihama, et al. Sci Rep. 2019;9:5319. PMC6440987, Figure 3
Pathway figure: Time-course changes in 13C fractions of metabolites in S
